Regulator: Cortistatin14
Type: small molecule
Organism: Homo sapiens
Identifier: CID:16133803

Targets:
Cortistatin14 (small molecule) up-regulates the activity of MRGPRX2 by chemical activation. PMID 31160049